RHEA:34567: CDP-paratose synthase

Enzyme classification: EC 1.1.1.342, CDP-paratose synthase
Equation: CDP-alpha-D-paratose + NADP(+) = CDP-4-dehydro-3,6-dideoxy-alpha-D-glucose + NADPH + H(+)
Left side:
- CDP-alpha-D-paratose [CDP-3,6-dideoxy-α-D-glucose(2−)]: CHEBI:70785; formula C15H23N3O14P2, charge -2; SMILES C[C@H]1O[C@H](OP(=O)([O-])OP(=O)([O-])OC[C@H]2O[C@@H](n3ccc(N)nc3=O)[C@H](O)[C@@H]2O)[C@H](O)C[C@@H]1O
- NADP(+) [NADP(3−)]: CHEBI:58349; formula C21H25N7O17P3, charge -3; SMILES NC(=O)c1ccc[n+]([C@@H]2O[C@H](COP(=O)([O-])OP(=O)([O-])OC[C@H]3O[C@@H](n4cnc5c(N)ncnc54)[C@H](OP(=O)([O-])[O-])[C@@H]3O)[C@@H](O)[C@H]2O)c1
Right side:
- CDP-4-dehydro-3,6-dideoxy-alpha-D-glucose [CDP-4-dehydro-3,6-dideoxy-α-D-glucose(2−)]: CHEBI:70783; formula C15H21N3O14P2, charge -2; SMILES C[C@H]1O[C@H](OP(=O)([O-])OP(=O)([O-])OC[C@H]2O[C@@H](n3ccc(N)nc3=O)[C@H](O)[C@@H]2O)[C@H](O)CC1=O
- NADPH [NADPH(4−)]: CHEBI:57783; formula C21H26N7O17P3, charge -4; SMILES NC(=O)C1=CN([C@@H]2O[C@H](COP(=O)([O-])OP(=O)([O-])OC[C@H]3O[C@@H](n4cnc5c(N)ncnc54)[C@H](OP(=O)([O-])[O-])[C@@H]3O)[C@@H](O)[C@H]2O)C=CC1
- H(+) [hydron]: CHEBI:15378; formula H, charge 1; SMILES [H+]
Reaction SMILES (left to right): C[C@H]1O[C@H](OP(=O)([O-])OP(=O)([O-])OC[C@H]2O[C@@H](N3C=CC(N)=NC3=O)[C@H](O)[C@@H]2O)[C@H](O)C[C@@H]1O.NC(=O)C1=CC=C[N+]([C@@H]2O[C@H](COP(=O)([O-])OP(=O)([O-])OC[C@H]3O[C@@H](N4C=NC5=C4N=CN=C5N)[C@H](OP(=O)([O-])[O-])[C@@H]3O)[C@@H](O)[C@H]2O)=C1>>C[C@H]1O[C@H](OP(=O)([O-])OP(=O)([O-])OC[C@H]2O[C@@H](N3C=CC(N)=NC3=O)[C@H](O)[C@@H]2O)[C@H](O)CC1=O.NC(=O)C1=CN([C@@H]2O[C@H](COP(=O)([O-])OP(=O)([O-])OC[C@H]3O[C@@H](N4C=NC5=C4N=CN=C5N)[C@H](OP(=O)([O-])[O-])[C@@H]3O)[C@@H](O)[C@H]2O)C=CC1.[H+]
Status: approved, chemically balanced.
Cross-references: MetaCyc RXN-9159; KEGG R04265

Enzymes curated in Swiss-Prot (1 proteins, 1 organisms):
- Salmonella typhi: rfbS, CDP-paratose synthase (P14168)

Literature: PMID:2793833, PMID:9538012
